# CD38
Organism: Homo sapiens
Protein name: ADP-ribosyl cyclase/cyclic ADP-ribose hydrolase 1

Receptors in cell-cell communication lists:
- PECAM1 (Platelet endothelial cell adhesion molecule): listed by Baccin 2019 (via LIANA), ConnectomeDB2025, NicheNet v2, connectomeDB2020; most lists have ligand and receptor the other way round; plasma membrane ligand; PMID 9551996, 26407101